LncRNA-mediated lineage transition
Long non-coding RNAs in lung cancer: implications for lineage plasticity-mediated TKI resistance. Tongyan Liu, et al. Cell Mol Life Sci. 2021;78(5):1983-2000. PMC7965852, F2

Mechanisms of lncRNA-mediated lineage transition. Transcription factors (such as SOX family), histone-modifying enzymes (such as enhancer of zeste homologue 2 (EZH2) and RE1-slienicng transcription factor (REST)) regulate the reprogramming tumor cells into slow-cycling, drug-tolerant states. LncRNAs such as lincRNA-p21, TUG1, linc-PINT, HOXA11-AS, SOX2-OT, FBXL19-AS1, LINC00514, FENDRR are implicated in the reprogramming process. Alterations in several key signaling pathways such as WNT-β-catenin pathway, IL-6/STAT3 pathway, NF-κB pathway and YAP pathway promote phenotypic switching upon TKI treatment. lncRNAs such as MALAT1, GHET1, SNHG1, NEAT1, H19 TNK2-AS1 are involved in these key signaling pathways. Crosstalk with the tumor microenvironment, through secretion of various cytokines from cancer-associated fibroblasts such as hepatocyte growth factor(HGF), growth arrest-specific protein 6 (GAS6), CXC-chemokine ligand 12 (CXCL12), interleukin-6 (IL-6) and transforming growth factorβ (TGFβ); cytokines from endothelial cells such as epidermal growth factor (EGF), transforming growth factor-α (TGFα), vascular endothelial growth factor (VEGF) and heparin-binding EGF-like growth factor (HB-EGF); Interluekin-6 (IL-6), VEGF from tumor-associated macrophage (TAM) controls tumor plasticity. The enhanced cell–cell adhesion via increased expression of integrin β1 and N-cadherin in tumor cells and increased extracellular matrix (ECM) stiffness via Serpin B2 can also promote tyrosine kinase inhibitors (TKI) resistance. LncRNAs involved in the M2 polarization of macrophage such as XIST and GNAS-AS1 played a part in TKI resistance. Lastly, low level of oxygen can active hypoxia-inducible factor 1α (HIF1α) in tumor cells, causing autocrine signaling by secretion of TGFα, VEGF and insulin-like growth factor (IGF-1), which promotes resistance to TKI therapy. TFs transcription factors, CAF cancer-associated fibroblasts

Candidate Homo sapiens genes, from OCR of the figure and alias matching: IGF1, HGF, TGFA, GAS6, CXCL12, BCL2, EGF, HBEGF, LINC-PINT, TUG1, IGF1R, EZH2, HOXA11-AS, FBXL19-AS1, H19, REST, FENDRR, SOX2-OT, NEAT1, LINC00673, MALAT1, TNK2-AS1, SERPINB2, TAM, CDH2
